MNXR163872: marinolic acid:CoA ligase (AMP-forming)

Reaction: diphosphate + AMP + Pseudomonoyl-CoA = ATP + Pseudomonic acid
Not balanced or not checked.
Compounds:
- diphosphate (MNXM11; chebi:33019), HO7P2, charge -3, SMILES [H]OP(=O)([O-])OP(=O)([O-])[O-]
- AMP (MNXM728294; chebi:456215), C10H12N5O7P, charge -2, SMILES NC1=NC=NC2=C1N=CN2[C@@H]1O[C@H](COP(=O)([O-])[O-])[C@@H](O)[C@H]1O
- Pseudomonoyl-CoA (MNXM743715; keggC:C22214), C47H77N7O24P3S*, charge 0, SMILES [*][C@]1(C[C@@H]2O[C@H]2[C@@H](C)[C@H](C)O)CO[C@@H](C/C(C)=C/C(=O)OCCCCCCCCC(=O)SCCNC(=O)CCNC(=O)[C@H](O)C(C)(C)COP(=O)(O)OP(=O)(O)OC[C@H]2O[C@@H](N3C=NC4=C3N=CN=C4N)[C@H](O)[C@@H]2OP(=O)(O)O)[C@H](O)[C@@H]1O
- ATP (MNXM3; chebi:30616), C10H12N5O13P3, charge -4, SMILES NC1=NC=NC2=C1N=CN2[C@@H]1O[C@H](COP(=O)([O-])OP(=O)([O-])OP(=O)([O-])[O-])[C@@H](O)[C@H]1O
- Pseudomonic acid (MNXM743714; keggC:C22213), C26H43O9*, charge 0, SMILES [*][C@]1(C[C@@H]2O[C@H]2[C@@H](C)[C@H](C)O)CO[C@@H](C/C(C)=C/C(=O)OCCCCCCCCC(=O)O)[C@H](O)[C@@H]1O
EC numbers: 6.2.1.60 (marinolic acid--CoA ligase)

The same reaction in each source database:
- KEGG R12495 (marinolic acid:CoA ligase (AMP-forming)): ATP + Pseudomonic acid <=> AMP + Diphosphate + Pseudomonoyl-CoA
